FMN regulon
Hahella chejuensis KCTC 2396, RegPrecise 3

Biological process: Riboflavin biosynthesis
Effector: Flavin mononucleotide
Regulator family: RF00050
Regulog: FMN - Oceanospirillales/Alteromonadales
Regulator type: RNA regulatory element
Size: 1 genes in 1 operons
Method: comparative genomics reconstruction; positions are relative to the first gene's start codon

Regulated operons:
Operon ribB
  Element: AACTTATTCTCAGGG... at -132 (score 116.8)
  ribB (HCH_01388): 3,4-dihydroxy-2-butanone 4-phosphate synthase (EC 4.1.99.12)
